Adipocyte-derived lactate is a signalling metabolite that potentiates adipose macrophage inflammation via targeting PHD2.
Source: Biofactoid, through Pathway Commons. Organism: Homo sapiens.
These relations were computed from reaction records, so a cited paper may support only one of the underlying steps.

Binary relations derived from the pathway's reactions:
- HIF1A controls expression of IL1B.
- LDHA controls production of lactate.

Genes (3): HIF1A, IL1B, LDHA
Small molecules (1): lactate